Acetoin degradation in Staphylococcus aureus (strain Mu50 / ATCC 700699)

Class: Ketone degradation

Member: NAD-independent protein lysine deacetylase, gene acuC (SAV1735), UniProt P64375, EC 3.5.1.-
  N(6)-acetyl-L-lysyl-[protein] + H2O = L-lysyl-[protein] + acetate [RHEA:58108]
  Function: NAD-independent deacetylase that removes acetylation from the Lys residue of inactivated acetyl-CoA synthetase AcsA and restore its activity (By similarity). Deacetylation of AcsA is probably conducted in conjunction with the NAD-dependent protein deacetylase SrtN to fully restore its activity and release free acetate (By similarity). Plays a role in growth with acetoin or butanediol carbon source (By similarity). Required for efficient growth under low-acetate conditions (By similarity).
